Kinase or kinase group: PKD1 (polycystin 1, transient receptor potential channel interacting)
Species: Mus musculus
Database: Phospho.ELM

Substrates and sites (1):
- Prkd1 (protein kinase D1): S203 NCSGVRRRRLSNVSLTGLGTV; S744 FGFARIIGEKSFRRSVVGTPA; S748 RIIGEKSFRRSVVGTPAYLAP; S916 REMKALSERVSIL; PMID 10867018, 2407104, 12407104, 10473617
